MNXR144923: a-galactosidase (galactomannan)

Reaction: D-galactose (MNXM1108176) = Galactomannan (MNXM17986) + H2O (WATER)
Not balanced or not checked.
Compounds:
- D-galactose (MNXM1108176; chebi:4139), C6H12O6, charge 0, SMILES OC[C@H]1OC(O)[C@H](O)[C@@H](O)[C@H]1O
- Galactomannan (MNXM17986; keggC:C00883), C18H32O16, charge 0, SMILES OC[C@H]1O[C@H](OC[C@H]2O[C@@H](O)[C@@H](O)[C@@H](O)[C@@H]2O[C@@H]2O[C@H](CO)[C@@H](O)[C@H](O)[C@@H]2O)[C@H](O)[C@@H](O)[C@H]1O
- H2O (WATER; mnx:WATER), H2O, charge 0, SMILES [H]O[H]
EC numbers: 3.2.1.22 (alpha-galactosidase)

The same reaction in each source database:
- ModelSEED rxn09983 (a-galactosidase (galactomannan); GALS1): H2O + Galactomannan = Galactose
